Pathway figure: Association network of differentially expressed genes (DEGs) in the MAPK pathway in the organ of Corti in Fkbp5−/− mice following acoustic overexposure (AO)
Paper: A glucocorticoid-regulating molecule, Fkbp5, may interact with mitogen-activated protein kinase signaling in the organ of Corti of mice cochleae. Asuka Sato, et al. Sci Rep. 2025;15(NA). PMC11876573, F6
Text mining of the figure suggests these Homo sapiens genes: DUSP10, MAPK10, MAP2K6, DAXX, TNFRSF1A, IL1B, TNF, MRAS, MAP4K3, RASGRP3, CACNA2D1, ANGPT2, EFNA4

Caption: Association network of differentially expressed genes (DEGs) in the MAPK pathway in the organ of Corti in Fkbp5−/− mice following acoustic overexposure (AO). The network of DEGs in the MAPK pathway in Fkbp5−/− mice following AO as compared to wild-type mice following AO. The major proinflammatory cytokines, TNF and IL1B, are recognized as key regulators in the protein-protein interaction network of MAPK signaling in Fkbp5−/− mice following AO. The STRING database (https://string-db.org) computed the graphical analysis of the mutual relationships of DEGs as evidenced by experimentally verified interactions, co-expressions, and co-citations in curated databases and PubMed abstracts. The figure downloaded from STRING is freely available under a ‘Creative Commons BY 4.0’ license (https://creativecommons.org/licences/by/4.0/)
